Phosphamidon
Mus musculus, Comparative Toxicogenomics Database, MeSH D010707

Interactions in context:
- CAT protein results in decreased activity of and results in decreased susceptibility to Phosphamidon (PMID 12621067)
- GPX1 protein results in decreased activity of and results in decreased susceptibility to Phosphamidon (PMID 12621067)
